TGFB1I1: pathway-derived functional interactions
Reactome functional interaction network. Organism: Homo sapiens.

- TGFB1I1 acts on and is inhibited (-) by [activation, inhibition] PTK2B.
- TGFB1I1 is functionally linked, without direction, to [same reaction] AR.